Increased, serotonin (5-HT) leads to Increased, muscular waves in foot
Key event relationship 1332, AOP-Wiki
Upstream event: Increased, serotonin (5-HT)
Downstream event: Increased, muscular waves in foot

Part of:
- 5-hydroxytryptamine transporter (5-HTT; SERT) inhibition leading to population decline (AOP 97)